- Homo sapiens (Human): SGK1 (O00141); CDC7 (O00311; physiological direction left-to-right; experimental; PMID:27401717); PLK4 (O00444; experimental; PMID:16244668, PMID:18239451, PMID:19164942); STK25 (O00506; experimental; PMID:35977512); CIT (O14578); RIOK3 (O14730; physiological direction left-to-right; experimental; PMID:25865883); MAP2K7 (O14733); CHEK1 (O14757; experimental; PMID:10673501, PMID:12660173, PMID:14559997, PMID:15659650, PMID:15665856, PMID:16511572, PMID:16963448, PMID:17296736, PMID:17380128, PMID:18317453, PMID:18728393, PMID:31316063, PMID:9278511); BCKDK (O14874; physiological direction left-to-right; experimental; PMID:24449431, PMID:29779826); IKBKB (O14920; experimental; PMID:25326418); CASK (O14936; physiological direction left-to-right; experimental; PMID:18423203); AURKA (O14965; experimental; PMID:12237287, PMID:16337122, PMID:19140666, PMID:19402633, PMID:27192185, PMID:27837025, PMID:28218735); GAK (O14976; curator inference; PMID:10625686); MAST4 (O15021); DCLK1 (O15075); MAPK13 (O15264; physiological direction left-to-right; experimental; PMID:10066767, PMID:11500363, PMID:9207191, PMID:9218798, PMID:9295308, PMID:9374491, PMID:9731215); PDPK1 (O15530; experimental; PMID:9368760); MAP3K13 (O43283; experimental; PMID:9353328); DAPK3 (O43293; experimental; PMID:10356987, PMID:11384979, PMID:11781833, PMID:15096528, PMID:17126281, PMID:18995835); MAP3K7 (O43318; experimental; PMID:10094049, PMID:10838074, PMID:12589052, PMID:37832545); RIPK2 (O43353; physiological direction left-to-right; experimental; PMID:16824733); BUB1 (O43683; physiological direction left-to-right; experimental; PMID:15525512); DYRK3 (O43781; experimental; PMID:23415227, PMID:29634919, PMID:29973724, PMID:9748265); KALRN (O60229); NUAK1 (O60285; physiological direction left-to-right; experimental; PMID:21317932); MAST3 (O60307; physiological direction left-to-right; experimental; PMID:28167675, PMID:28613156); BUB1B (O60566; physiological direction left-to-right; experimental; PMID:10477750, PMID:31201382); ROCK2 (O75116); ULK1 (O75385; physiological direction left-to-right; experimental; PMID:18936157, PMID:25126726, PMID:28821708, PMID:31123703, PMID:37306101); ERN1 (O75460; experimental; PMID:21317875, PMID:9637683); RPS6KA5 (O75582; experimental; PMID:12628924, PMID:9687510, PMID:9873047); RPS6KA4 (O75676; experimental; PMID:9792677); STK16 (O75716); PAK3 (O75914); TRIO (O75962); CDKL5 (O76039; physiological direction left-to-right; experimental; PMID:30266825); STK17B (O94768); STK10 (O94804; experimental; PMID:18239682); PRKD3 (O94806); CDK14 (O94921); MAP3K6 (O95382); OXSR1 (O95747; experimental; PMID:14707132, PMID:21321328); MAP4K4 (O95819; experimental; PMID:9890973); LATS1 (O95835; experimental; PMID:10518011, PMID:15122335, PMID:39173637); PAK4 (O96013); CHEK2 (O96017; experimental; PMID:37943659); MOS (P00540); PGK1 (P00558; experimental; PMID:26942675); RAF1 (P04049; physiological direction left-to-right; experimental; PMID:17603483); PRKCG (P05129; experimental; PMID:20969574, PMID:36040231); PRKCB (P05771; physiological direction left-to-right; experimental; PMID:15347675, PMID:20228790, PMID:20969574, PMID:25982116, PMID:36040231); CDK1 (P06493; experimental; PMID:19202191, PMID:2188730, PMID:23355470, PMID:2344612, PMID:26829474, PMID:30704899, PMID:31279575); SBK2 (P0C263); SBK3 (P0C264); ARAF (P10398); BCR (P11274; physiological direction left-to-right; experimental; PMID:1657398); PIM1 (P11309; experimental; PMID:15525646, PMID:15657054, PMID:15808862, PMID:31548394, PMID:37797010); PSKH1 (P11801; physiological direction left-to-right; experimental; PMID:39132680); CDK4 (P11802; experimental; PMID:19075005, PMID:19237565, PMID:9106657); BRAF (P15056; experimental; PMID:21441910, PMID:29433126); NME1 (P15531; physiological direction left-to-right; experimental; PMID:8529641); PRKCA (P17252; experimental; PMID:20969574, PMID:36040231); PRKACA (P17612; experimental; PMID:15178447, PMID:16705181, PMID:21812984, PMID:21852232, PMID:27028580, PMID:31112131, PMID:41652173); EIF2AK2 (P19525; experimental; PMID:19733181, PMID:22948139); CSNK2A2 (P19784; physiological direction left-to-right; experimental; PMID:11239457, PMID:20545769, PMID:21482717, PMID:30898438, PMID:35597237); MAK (P20794; experimental; PMID:12084720, PMID:21986944); CDK11B (P21127; physiological direction left-to-right; experimental; PMID:12501247); TAF1 (P21675); PRKACG (P22612); PRKACB (P22694; experimental; PMID:12420224); RPS6KB1 (P23443; experimental; PMID:15899889, PMID:17936702, PMID:18952604, PMID:19085255, PMID:28178239); PRKCH (P24723; experimental; PMID:34593629); CDK2 (P24941; experimental; PMID:1396589, PMID:24670654, PMID:24728993, PMID:28216226, PMID:28666995, PMID:9030781); MAPK3 (P27361; experimental; PMID:35216969); MARK3 (P27448; experimental; PMID:12941695, PMID:16822840, PMID:16980613); MAPK1 (P28482; experimental; PMID:26942675, PMID:35831023); MAPK4 (P31152); AKT1 (P31749; experimental; PMID:12172553, PMID:15861136, PMID:16139227, PMID:1718748, PMID:1851997, PMID:26440888, PMID:29343641, PMID:31548394, PMID:32322062, PMID:33594058); AKT2 (P31751; physiological direction left-to-right; PMID:16540465, PMID:23444369, PMID:9512493); CIITA (P33076; experimental; PMID:24036077); TTK (P33981; experimental; PMID:30785839, PMID:29162720); MAP2K2 (P36507; experimental; PMID:10409742); MAP3K8 (P41279); PRKCI (P41743); PIK3CA (P42336; physiological direction left-to-right; experimental; PMID:23936502, PMID:28676499); PIK3CB (P42338; physiological direction left-to-right; experimental; PMID:12502714); MTOR (P42345; experimental; PMID:12087098, PMID:12150925, PMID:12231510, PMID:15268862, PMID:15467718, PMID:15718470, PMID:17517883, PMID:18372248, PMID:18925875, PMID:20022946, PMID:20516213, PMID:20537536, PMID:21659604, PMID:22343943, PMID:22576015, PMID:22692423, PMID:29150432); MAPK8 (P45983; experimental; PMID:10747973, PMID:10856240, PMID:11062067, PMID:15141161, PMID:16581800, PMID:17296730, PMID:17875713, PMID:18307971, PMID:19166818, PMID:20027304, PMID:21095239, PMID:21364637, PMID:21660049, PMID:21856198, PMID:22441692, PMID:22966201, PMID:27568560, PMID:28943315, PMID:34048572, PMID:8654373); MAPK9 (P45984; experimental; PMID:11062067, PMID:15805466, PMID:17189706, PMID:17525747, PMID:17875713, PMID:21110917, PMID:21364637, PMID:22441692, PMID:34048572, PMID:7969172, PMID:8001819, PMID:8654373); MAP2K4 (P45985); MAP2K3 (P46734; experimental; PMID:8622669); CSNK1A1 (P48729; physiological direction left-to-right; experimental; PMID:11955436, PMID:22017875, PMID:22017877, PMID:31932442); CSNK1D (P48730; physiological direction left-to-right; experimental; PMID:12270943, PMID:14761950, PMID:16618118, PMID:17562708, PMID:17962809, PMID:19043076, PMID:19591487, PMID:20041275, PMID:20048001, PMID:20637175, PMID:20699359, PMID:21084295, PMID:21422228, PMID:23636092); PIK3CG (P48736; physiological direction left-to-right; experimental; PMID:12502714, PMID:16094730); MAPKAPK2 (P49137; experimental; PMID:12171911, PMID:28506461, PMID:8774846); CDK8 (P49336; experimental; PMID:10993082); CSNK1E (P49674; experimental; PMID:31932442); CLK1 (P49759; physiological direction left-to-right; experimental; PMID:10480872); CLK2 (P49760); CLK3 (P49761); GSK3A (P49840; experimental; PMID:22539723); GSK3B (P49841; experimental; PMID:16705181, PMID:17050006, PMID:17681942, PMID:21343617, PMID:22539723, PMID:25827072, PMID:28992046, PMID:29059170); CDK7 (P50613; experimental; PMID:20360007, PMID:9372954, PMID:9840937); CDK9 (P50750; physiological direction left-to-right; experimental; PMID:12037670, PMID:20980437, PMID:28539972, PMID:29335245); IRAK1 (P51617); RPS6KA3 (P51812; experimental; PMID:17213202); PRKX (P51817; experimental; PMID:10026146, PMID:12082174); NEK2 (P51955); NEK3 (P51956); NEK4 (P51957; by similarity); MAP2K6 (P52564); PLK1 (P53350; experimental; PMID:11202906, PMID:12207013, PMID:21880710, PMID:22325354, PMID:28512243, PMID:37440612, PMID:37674080); DAPK1 (P53355); LIMK1 (P53667; physiological direction left-to-right; experimental; PMID:22328514); LIMK2 (P53671; physiological direction left-to-right; experimental; PMID:22328514, PMID:8537403); MAPK12 (P53778; experimental; PMID:10212242); MAPK10 (P53779); PRKAA2 (P54646; experimental; PMID:28552616, PMID:32029622, PMID:36732624, PMID:37079666); HUNK (P57058); SIK1 (P57059; experimental; PMID:14976552, PMID:18348280, PMID:29211348); RIPK4 (P57078; by similarity); CSNK2A1 (P68400; physiological direction left-to-right; experimental; PMID:18411307, PMID:18583988, PMID:18678890, PMID:20545769, PMID:20625391, PMID:21482717, PMID:22017874, PMID:22184066, PMID:23123191, PMID:28512243, PMID:30699359, PMID:30898438, PMID:31439799, PMID:35597237); SRPK2 (P78362; experimental; PMID:12134018, PMID:18559500, PMID:9472028, PMID:21157427); CSNK1G2 (P78368); PRKDC (P78527; physiological direction left-to-right; experimental; PMID:15262962, PMID:29478807, PMID:32103174); MAP3K9 (P80192); CDK3 (Q00526); CDKL1 (Q00532); CDK6 (Q00534); CDK5 (Q00535); CDK16 (Q00536; experimental; PMID:22184064, PMID:22796189, PMID:22798068); CDK17 (Q00537); PRKCE (Q02156; experimental; PMID:20969574, PMID:21806543, PMID:34593629, PMID:36040231); MAP2K1 (Q02750); MAP3K10 (Q02779); PRKCQ (Q04759; experimental; PMID:23509302, PMID:34593629, PMID:36040231); PRKCZ (Q05513; experimental; PMID:15084291, PMID:15324659, PMID:36040231); PRKCD (Q05655; experimental; PMID:18285462, PMID:20969574, PMID:34593629); CDK18 (Q07002); TNK2 (Q07912; experimental; PMID:16257963, PMID:18993068); DMPK (Q09013; physiological direction left-to-right; experimental; PMID:15598648, PMID:21457715); MAP4K2 (Q12851; experimental; PMID:7515885); MAP3K12 (Q12852; by similarity); STK4 (Q13043; physiological direction left-to-right; experimental; PMID:18328708, PMID:30901564); PRKAA1 (Q13131; experimental; PMID:31492851, PMID:32029622, PMID:36732624, PMID:37079666, PMID:40233740); PAK1 (Q13153; experimental; PMID:10551809, PMID:17420447, PMID:20417602, PMID:22153498, PMID:9032240); MAP2K5 (Q13163); MAPK7 (Q13164); PAK2 (Q13177; physiological direction left-to-right; experimental; PMID:15234964, PMID:21177766, PMID:21317288, PMID:21555521, PMID:21724829, PMID:27889207, PMID:33693784); STK3 (Q13188; physiological direction left-to-right; experimental; PMID:15688006); MAP3K1 (Q13233); PRKG2 (Q13237); ATM (Q13315; physiological direction left-to-right; experimental; PMID:15448695, PMID:15790808, PMID:16858402, PMID:26240375, PMID:26344566, PMID:27941124, PMID:28508083, PMID:30171069, PMID:30886146, PMID:30952868, PMID:38128537, PMID:8988033, PMID:9843217, PMID:21757780); ROCK1 (Q13464; physiological direction left-to-right; experimental; PMID:10436159, PMID:10652353, PMID:11018042, PMID:23093407, PMID:23355470); PRP4K (Q13523; physiological direction left-to-right; curator inference; PMID:20118938, PMID:21406692); ATR (Q13535; physiological direction left-to-right; experimental; PMID:23273981, PMID:27723717, PMID:27723720, PMID:37788673, PMID:37832547); RIPK1 (Q13546; experimental; PMID:11101870, PMID:18485876, PMID:19524513, PMID:21737329, PMID:22817896, PMID:23473668, PMID:30988283, PMID:31827280, PMID:8612133); CAMK2B (Q13554; experimental; PMID:31930741); CAMK2G (Q13555); CAMK2D (Q13557; physiological direction left-to-right; experimental; PMID:20877009); DYRK1A (Q13627; experimental; PMID:20981014, PMID:22998443, PMID:23665168, PMID:24239188, PMID:30773093); PRKG1 (Q13976); CDK13 (Q14004; experimental; PMID:20952539); CAMK1 (Q14012); IKBKE (Q14164; experimental; PMID:16840782, PMID:19481526, PMID:24882218, PMID:39262777); FASTK (Q14296; experimental; PMID:7544399); MELK (Q14680; experimental; PMID:16216881); CDK10 (Q15131; experimental; PMID:24218572); PRKD1 (Q15139; experimental; PMID:35104164); STK38 (Q15208; experimental; PMID:12493777); RPS6KA2 (Q15349); RPS6KA1 (Q15418); TESK1 (Q15569); MAPK11 (Q15759; physiological direction left-to-right; experimental; PMID:35857590); SPEG (Q15772); STK11 (Q15831; experimental; PMID:14976552); PKN1 (Q16512; experimental; PMID:18066052); PKN2 (Q16513; physiological direction left-to-right; curator inference; PMID:15123640, PMID:20188095); MAPK14 (Q16539; physiological direction left-to-right; experimental; PMID:11010976, PMID:35857590); CAMK4 (Q16566); MAP3K11 (Q16584; experimental; PMID:8195146); MAPKAPK3 (Q16644; experimental; PMID:8774846); MAPK6 (Q16659); PHKG1 (Q16816); AAK1 (Q2M2I8; curator inference); LRRK1 (Q38SD2; experimental; PMID:16243488, PMID:36040231, PMID:37558661, PMID:37857821); SBK1 (Q52WX2); MAP3K19 (Q56UN5); TNNI3K (Q59H18; experimental; PMID:12721663); CDKL4 (Q5MAI5); LRRK2 (Q5S007; experimental; PMID:26824392, PMID:27830463, PMID:28720718, PMID:29125462, PMID:29127255, PMID:29212815, PMID:30398148, PMID:38127736); MAP3K21 (Q5TCX8; curator inference); TTBK1 (Q5TCY1; experimental; PMID:16923168); OBSCN (Q5VST9; by similarity); CDC42BPA (Q5VT25; experimental; PMID:9092543); PDPK2P (Q6A1A2); CDC42BPG (Q6DT37; experimental; PMID:15194684); TTBK2 (Q6IQ55; experimental; PMID:21548880); MAST2 (Q6P0Q8; by similarity); PNCK (Q6P2M8); NEK5 (Q6P3R8); PKN3 (Q6P5Z2); ULK3 (Q6PHR2; experimental; PMID:19878745, PMID:20643644, PMID:31279575); TSSK4 (Q6SA08; experimental; PMID:15964553); KSR2 (Q6VAB6; experimental; PMID:21441910); DSTYK (Q6XUX3); AATK (Q6ZMQ8); MAP3K15 (Q6ZN16; experimental; PMID:20362554, PMID:26732173); NEK10 (Q6ZWH5); ERN2 (Q76MJ5; experimental; PMID:11175748); MARK2 (Q7KZI7; experimental; PMID:14976552, PMID:39284914); TAOK1 (Q7L7X3); NRK (Q7Z2Y5); NEK8 (Q86SG6); ALPK2 (Q86TB3; curator inference; PMID:29888752); TLK2 (Q86UE8; experimental; PMID:10523312, PMID:12660173, PMID:9427565); STK32C (Q86UX6; by similarity); PIM3 (Q86V86); VRK2 (Q86Y07; physiological direction left-to-right; experimental; PMID:16495336); MYLK4 (Q86YV6); HIPK1 (Q86Z02); CAMK1D (Q8IU85; experimental; PMID:12935886); VRK3 (Q8IV63; experimental; PMID:25899223); MAP4K3 (Q8IVH8; experimental; PMID:9275185); KSR1 (Q8IVT5; by similarity); CDKL3 (Q8IVW4); MAPKAPK5 (Q8IW41); BRSK2 (Q8IWQ3); LMTK2 (Q8IWU2); FAM20C (Q8IXL6; experimental; PMID:22582013, PMID:23754375, PMID:25789606, PMID:29858230, PMID:32149426, PMID:34349020); NIM1K (Q8IY84; experimental; PMID:15733851); ULK2 (Q8IYT8); CDK20 (Q8IZL9); PDIK1L (Q8N165; by similarity); STK40 (Q8N2I9); MINK1 (Q8N4C8; by similarity); DCLK2 (Q8N568); CAMKK1 (Q8N5S9); CSNK1A1L (Q8N752); HIPK4 (Q8NE63); CSNK2A3 (Q8NEV1; experimental; PMID:20625391); MYO3A (Q8NEV4); ANKK1 (Q8NFD2); NEK11 (Q8NG66; experimental; PMID:12154088, PMID:15161910); UHMK1 (Q8TAS1; curator inference); MAPK15 (Q8TD08); NEK9 (Q8TD19; physiological direction left-to-right; experimental; PMID:11864968, PMID:12101123); BRSK1 (Q8TDC3; experimental; PMID:21985311); STK35 (Q8TDR2); NEK7 (Q8TDX7; physiological direction left-to-right; experimental; PMID:19941817, PMID:26522158, PMID:31409757); HASPIN (Q8TF76; experimental; PMID:19918049, PMID:19918057); STK32A (Q8WU08; by similarity); MYO3B (Q8WXR4); TTN (Q8WZ42); DYRK2 (Q92630; experimental; PMID:22998443, PMID:38968120); CDKL2 (Q92772); MAP4K1 (Q92918; experimental; PMID:8824585); SGK3 (Q96BR1); AURKB (Q96GD4; experimental; PMID:11784863, PMID:11856369, PMID:21511733, PMID:25666058, PMID:26829474, PMID:33542149, PMID:41310329); MASTL (Q96GX5; experimental; PMID:21164014, PMID:38123684); WNK4 (Q96J92; by similarity); PBK (Q96KB5); MARK4 (Q96L34; experimental; PMID:14594945, PMID:15009667, PMID:23184942); ALPK3 (Q96L96; by similarity); RSKR (Q96LW2); CAMK1G (Q96NX5); TSSK2 (Q96PF2; experimental; PMID:20729278); TSSK3 (Q96PN8; physiological direction left-to-right; experimental; PMID:16336268); NEK1 (Q96PY6; experimental; PMID:20230784); LMTK3 (Q96Q04; experimental; PMID:21602804); SMG1 (Q96Q15; experimental; PMID:19417104); CDK15 (Q96Q40; experimental; PMID:24866247); ALPK1 (Q96QP1; experimental; PMID:27169898, PMID:30111836); PSKH2 (Q96QS6); TRPM7 (Q96QT4; experimental; PMID:15485879, PMID:18365021, PMID:18394644); PASK (Q96RG2); CAMKK2 (Q96RR4); TP53RK (Q96S44; experimental; PMID:11546806); TESK2 (Q96S53); SRPK1 (Q96SB4; experimental; PMID:11509566, PMID:12134018, PMID:12565829, PMID:14555757, PMID:15034300, PMID:8208298); MAP3K14 (Q99558); PIK3R4 (Q99570); PKMYT1 (Q99640; curator inference); MAP3K5 (Q99683; experimental; PMID:26095851); MAP3K3 (Q99759); VRK1 (Q99986; experimental; PMID:21543316); EIF2AK1 (Q9BQI3; physiological direction left-to-right; experimental; PMID:32132707, PMID:38340717); RIOK1 (Q9BRS2; experimental; PMID:22072790); MKNK1 (Q9BUB5; experimental; PMID:11463832, PMID:9155018); RIOK2 (Q9BVS4; experimental; PMID:19564402, PMID:21880710); CDK19 (Q9BWU1); TRPM6 (Q9BX84; experimental; PMID:18365021); TSSK6 (Q9BXA6; experimental; PMID:15870294, PMID:20829357); TSSK1B (Q9BXA7; experimental; PMID:19530700); PINK1 (Q9BXM7; experimental; PMID:18957282, PMID:24660806, PMID:24751536, PMID:24784582, PMID:32484300); STK31 (Q9BXU1); WNK3 (Q9BYP7; experimental; PMID:17975670); STK33 (Q9BYT3; physiological direction left-to-right; by similarity); PRKD2 (Q9BZL6; experimental; PMID:11062248, PMID:12058027, PMID:17962809, PMID:28428613); DCLK3 (Q9C098); NUAK2 (Q9H093; experimental; PMID:14575707, PMID:14976552); SIK2 (Q9H0K1; experimental; PMID:14976552, PMID:24129571); SLK (Q9H2G2); TAOK3 (Q9H2K8); HIPK2 (Q9H2X6; experimental; PMID:33591310); HIPK3 (Q9H422); WNK1 (Q9H4A3; experimental; PMID:10660600, PMID:15883153, PMID:16263722, PMID:17190791, PMID:19739668, PMID:29196535, PMID:31656913); PLK3 (Q9H4B4); CLK4 (Q9HAZ1); MKNK2 (Q9HBH9; experimental; PMID:11463832); SGK2 (Q9HBY8); NEK6 (Q9HC98; experimental; PMID:11516946, PMID:14563848, PMID:19001501); CSNK1G1 (Q9HCP0); PAK6 (Q9NQU5); DYRK4 (Q9NR20); SNRK (Q9NRH2; experimental; PMID:12234663, PMID:15733851); LATS2 (Q9NRM7; experimental; PMID:10871863, PMID:39173637); STK36 (Q9NRP7; experimental; PMID:31279575, PMID:38096226); BMP2K (Q9NSY1; experimental; PMID:26853940); IRAK4 (Q9NWZ3); STK32B (Q9NY57; by similarity); MAP3K20 (Q9NYL2; physiological direction left-to-right; experimental; PMID:11836244, PMID:14521931, PMID:26999302, PMID:32289254, PMID:32610081, PMID:35857590); CDK12 (Q9NYV4); PLK2 (Q9NYY3); EIF2AK3 (Q9NZJ5; physiological direction left-to-right; experimental; PMID:10026192, PMID:10677345); MARK1 (Q9P0L2; experimental; PMID:14976552); PIM2 (Q9P1W9); PAK5 (Q9P286); STK26 (Q9P289; experimental; PMID:11641781, PMID:29232556); EIF2AK4 (Q9P2K8; by similarity); NLK (Q9UBE8; experimental; PMID:26588989); RPS6KB2 (Q9UBS0); STK17A (Q9UEE5); STK39 (Q9UEW8); TBK1 (Q9UHD2; experimental; PMID:10783893, PMID:14703513, PMID:15367631, PMID:18583960, PMID:21138416, PMID:21270402, PMID:21464307, PMID:21617041, PMID:25636800, PMID:29150432, PMID:31530866, PMID:31709703); DAPK2 (Q9UIK4; experimental; PMID:10376525, PMID:26047703); RPS6KA6 (Q9UK32); TNIK (Q9UKE5; experimental; PMID:10521462); TLK1 (Q9UKI8; experimental; PMID:10523312, PMID:10588641, PMID:9427565); TAOK2 (Q9UL54); SRPK3 (Q9UPE1); CILK1 (Q9UPZ9; experimental; PMID:10699974, PMID:19185282); MOK (Q9UQ07; by similarity); CDK11A (Q9UQ88; physiological direction left-to-right; experimental; PMID:12501247); AURKC (Q9UQB9); CAMK2A (Q9UQM7; experimental; PMID:23805378, PMID:40281343); AKT3 (Q9Y243); STK38L (Q9Y2H1); MAST1 (Q9Y2H9; by similarity); PIKFYVE (Q9Y2I7; physiological direction left-to-right; experimental; PMID:33098764); SIK3 (Q9Y2K2; experimental; PMID:30232230); MAP3K2 (Q9Y2U5); WNK2 (Q9Y3S1; by similarity); DYRK1B (Q9Y463; experimental; PMID:22998443); DCAF1 (Q9Y4B6; experimental; PMID:24140421); MAP4K5 (Q9Y4K4; experimental; PMID:9038372); RIPK3 (Q9Y572; experimental; PMID:19524513, PMID:22265413, PMID:22817896, PMID:24703947, PMID:25459880, PMID:34811356); NME7 (Q9Y5B8; physiological direction left-to-right; experimental; PMID:34764205); CDC42BPB (Q9Y5S2; experimental; PMID:21949762); STK24 (Q9Y6E0); CSNK1G3 (Q9Y6M4); MAP3K4 (Q9Y6R4); RPS6KL1 (Q9Y6S9)
- Human cytomegalovirus (strain AD169) (HHV-5) (Human herpesvirus 5): UL97 (P16788; experimental; PMID:25339763)
- Human herpesvirus 1 (strain 17) (HHV-1) (Human herpes simplex virus 1): UL13 (P04290); US3 (P04413; experimental; PMID:24049179, PMID:34935440)
- Human herpesvirus 8 type P (isolate GK18) (HHV-8) (Kaposi's sarcoma-associated herpesvirus): vPK (F5HGH5; experimental; PMID:31291580)
- Leishmania mexicana: MKK5 (Q0PKV7; curator inference; PMID:20178803); MKK4 (Q9GRT1; curator inference; PMID:15882412); MPK4 (Q9GRU1; experimental; PMID:16384531, PMID:20178803)
- Lotus japonicus (Lotus corniculatus var. japonicus): CCAMK (A0AAR7; experimental; PMID:25868982); HAR1 (Q8GRU6; physiological direction left-to-right; curator inference)
- Medicago truncatula (Barrel medic) (Medicago tribuloides): SUNN (G7JIK2; physiological direction left-to-right; curator inference); CCAMK (Q6RET7); LYK3 (Q6UD73; experimental; PMID:20971894); NORK (Q8L4H4; experimental; PMID:26839127)
- Mesocricetus auratus (Golden hamster): CDK2 (P48963; by similarity); TAF1 (Q60544); Hipk2 (Q9WUM7; experimental; PMID:10702310)
- Mus musculus (Mouse): Gm7168 (A0AUV4); Obscn (A2AAJ9; experimental; PMID:23392350); Map3k15 (A2AQW0; by similarity); Ttn (A2ASS6; by similarity); Kalrn (A2CG49; by similarity); Smoktcr (A2KF29); Smok3a (C0HKC8; by similarity); Smok3b (C0HKC9; by similarity); Map3k19 (E9Q3S4); Mknk1 (O08605; experimental; PMID:9155017); Map3k4 (O08648); Bub1 (O08901; physiological direction left-to-right; by similarity); Mapk12 (O08911); Map2k3 (O09110; by similarity); Map3k5 (O35099; experimental; PMID:16648474); Chek1 (O35280; experimental; PMID:18243098); Clk2 (O35491); Clk3 (O35492; experimental; PMID:10585269); Clk4 (O35493); Cdk14 (O35495); Nek2 (O35942); Srpk2 (O54781; experimental; PMID:9446799); Dapk3 (O54784; experimental; PMID:15096528, PMID:16219639, PMID:23071094, PMID:9488481); Limk2 (O54785; physiological direction left-to-right; by similarity); Csnk2a2 (O54833); Tssk2 (O54863; experimental; PMID:23599433); Nlk (O54949; experimental; PMID:15004007, PMID:17785444); Tnk2 (O54967); Slk (O54988); Mapkapk5 (O54992; experimental; PMID:20640477); Bckdk (O55028; physiological direction left-to-right; by similarity); Tlk2 (O55047; by similarity); Stk10 (O55098); Aurkb (O70126; experimental; PMID:24034696); Tesk1 (O70146); Ulk1 (O70405; curator inference; PMID:22539723, PMID:25723488); Srpk1 (O70551; experimental; PMID:10390541, PMID:9446799); Cask (O70589; physiological direction left-to-right; by similarity); Ikbkb (O88351; experimental; PMID:25326420, PMID:30988283); Aurkc (O88445); Pak1 (O88643; by similarity); Stk16 (O88697); Hunk (O88866); Hipk1 (O88904); Mos (P00536); Araf (P04627); Prkaca (P05132; experimental; PMID:10805756, PMID:16611981, PMID:19223768); Pim1 (P06803); Phkg1 (P07934); Camk4 (P08414); Pgk1 (P09411; by similarity); Sbk3 (P0C5K0); Sbk2 (P0C5K1); Prkg1 (P0C605); Cdk1 (P11440; experimental; PMID:36264786); Camk2a (P11798; experimental; PMID:15994560, PMID:23502535, PMID:35288568); Nme1 (P15532; physiological direction left-to-right; by similarity); Prkce (P16054; by similarity); Rps6ka1 (P18653); Rps6ka3 (P18654; experimental; PMID:15109498); Prkca (P20444; by similarity); Clk1 (P22518; physiological direction left-to-right; experimental; PMID:1825055, PMID:1986248, PMID:9307018); Prkch (P23298); Cdk11b (P24788; physiological direction left-to-right; by similarity); Braf (P28028; by similarity); Camk2b (P28652); Prkcd (P28867); Cdk4 (P30285; experimental; PMID:1423597); Akt1 (P31750; experimental; PMID:22057101, PMID:26440888, PMID:30504268); Map2k1 (P31938); Ttk (P35761; by similarity); Pik3ca (P42337; physiological direction left-to-right; by similarity); Map2k4 (P47809); Mapk14 (P47811; experimental; PMID:18669639, PMID:22375048); Cit (P49025; experimental; PMID:9792683); Mapkapk2 (P49138; experimental; PMID:12456657, PMID:17906627, PMID:28506461, PMID:28920952, PMID:28920954, PMID:9628873); Cdk5 (P49615); Nek1 (P51954; experimental; PMID:1382974); Map3k1 (P53349); Plk2 (P53351); Limk1 (P53668; physiological direction left-to-right; by similarity); Dmpk (P54265; physiological direction left-to-right; experimental; PMID:15598648); Pim3 (P58750); Ripk2 (P58801; physiological direction left-to-right; experimental; PMID:19473975); Mapk1 (P63085; by similarity); Prkcg (P63318; by similarity); Prkacb (P68181); Prkcb (P68404; by similarity); Map4k1 (P70218; experimental; PMID:11509653, PMID:9003777); Map2k6 (P70236); Pkn1 (P70268; by similarity); Rock1 (P70335; physiological direction left-to-right; by similarity); Rock2 (P70336); Ciita (P79621; by similarity); Tnik (P83510; by similarity); Wnk1 (P83741; by similarity); Prkdc (P97313; by similarity); Uhmk1 (P97343; curator inference); Cdk2 (P97377; experimental; PMID:23853094); Aurka (P97477; by similarity); Map4k4 (P97820; experimental; PMID:10669731, PMID:9135144); Prkcq (Q02111; by similarity); Prkcz (Q02956; experimental; PMID:27187150); Mark3 (Q03141; by similarity); Cdk7 (Q03147; by similarity); Eif2ak2 (Q03963); Cdk16 (Q04735; experimental; PMID:16461345, PMID:22184064, PMID:22796189, PMID:26305884); Mak (Q04859; by similarity); Cdk18 (Q04899); Mark2 (Q05512; by similarity); Map3k8 (Q07174); Plk1 (Q07832; experimental; PMID:22405274, PMID:33870135); Trio (Q0KL02); Cdk12 (Q14AX6); Myo3b (Q1EG27); Map3k13 (Q1HKZ5); Gsk3a (Q2NL51; experimental; PMID:22539723); Lmtk2 (Q3TYD6); Cdkl4 (Q3TZA2); Map3k9 (Q3U1V8); Mast3 (Q3U214; physiological direction left-to-right; by similarity); Ulk3 (Q3U3Q1; by similarity); Nek10 (Q3UGM2; by similarity); Wnk2 (Q3UH66; by similarity); Lrrk1 (Q3UHC2; by similarity); Aak1 (Q3UHJ0; curator inference); Pak6 (Q3ULB5); Cdk10 (Q3UMM4); Mapkapk3 (Q3UMW7); Cdkl5 (Q3UTQ8; physiological direction left-to-right; experimental; PMID:22922712, PMID:30266824); Cdc42bpa (Q3UU96); Ksr2 (Q3UVC0; by similarity); Ttbk2 (Q3UVR3); Hipk4 (Q3V016); Cdk15 (Q3V3A1; by similarity); Prkaa1 (Q5EG47; experimental; PMID:34077757); Taok1 (Q5F2E8); Tnni3k (Q5GIG6; by similarity); Fam20c (Q5MJS3; experimental; PMID:22900076); Brsk1 (Q5RJI5); Lrrk2 (Q5S006; experimental; PMID:26824392, PMID:28720718, PMID:29125462); Mylk4 (Q5SUV5); Rskr (Q5SYL1); Dyrk2 (Q5U4C9; by similarity); Lmtk3 (Q5XJV6; by similarity); Mast2 (Q60592; experimental; PMID:8246979); Sik1 (Q60670; experimental; PMID:15177563, PMID:16148943, PMID:17468767, PMID:19244231); Map3k12 (Q60700; experimental; PMID:7983011, PMID:8663324); Csnk2a1 (Q60737; physiological direction left-to-right; by similarity); Plk3 (Q60806); Akt2 (Q60823; curator inference; PMID:26286748, PMID:31548312); Ripk1 (Q60855; experimental; PMID:24059293, PMID:27819682, PMID:28701375, PMID:29440439, PMID:30988283, PMID:31511692, PMID:31519886, PMID:31519887, PMID:31827280, PMID:32269263, PMID:38272024); Pak3 (Q61036); Map3k2 (Q61083); Map3k3 (Q61084); Ksr1 (Q61097; experimental; PMID:21441104); Prp4k (Q61136; physiological direction left-to-right; by similarity); Map4k2 (Q61161; experimental; PMID:8643544); Dyrk1a (Q61214; experimental; PMID:20167603, PMID:27840050); Tssk1b (Q61241; experimental; PMID:23599433); Prkg2 (Q61410); Mapk6 (Q61532); Mapk10 (Q61831); Melk (Q61846); Pim2 (Q62070); Map3k7 (Q62073; by similarity); Prkci (Q62074); Prkd1 (Q62101; physiological direction left-to-right; experimental; PMID:28716882); Atm (Q62388; physiological direction left-to-right; experimental; PMID:11571274); Irak1 (Q62406); Speg (Q62407); Mapk3 (Q63844); Map2k2 (Q63932; experimental; PMID:10409742); Nuak1 (Q641K5; physiological direction left-to-right; by similarity); Cdk6 (Q64261); Plk4 (Q64702; by similarity); Map3k10 (Q66L42); Brsk2 (Q69Z98; experimental; PMID:22669945); Cdk13 (Q69ZA1); Stk36 (Q69ZM6; by similarity); Sik3 (Q6P4S6; by similarity); Mapk4 (Q6P5G0); Oxsr1 (Q6P9R2; experimental; PMID:16382158); Bcr (Q6PAJ1; physiological direction left-to-right; by similarity); Ttbk1 (Q6PCN3); Dclk2 (Q6PGN3); Camk2d (Q6PHZ2; physiological direction left-to-right; experimental; PMID:11972023, PMID:20877009); Dstyk (Q6XUX1); Taok2 (Q6ZQ29); Stk40 (Q7TNL3); Rps6ka6 (Q7TPS0); Nek5 (Q7TSC3); Stk38l (Q7TSE6); Lats2 (Q7TSJ6; by similarity); Cdc42bpb (Q7TT50; by similarity); Dcaf1 (Q80TR8); Wnk4 (Q80UE6; by similarity); Taf1 (Q80UV9); Cdc42bpg (Q80UW5; by similarity); Vrk1 (Q80X41; experimental; PMID:14645249); Map3k11 (Q80XI6); Wnk3 (Q80XP9; by similarity); Mapk15 (Q80Y86); Aatk (Q80YE4); Dapk1 (Q80YE7); Cdk3 (Q80YP0); Stk35 (Q80ZW0); Mast4 (Q811L6; by similarity); Stk17b (Q8BG48; by similarity); Stk32a (Q8BGW6; by similarity); Nim1k (Q8BHI9; by similarity); Dyrk4 (Q8BI55; by similarity); Csnk1a1 (Q8BK63; physiological direction left-to-right; experimental; PMID:34615873); Smg1 (Q8BKX6); Cdkl3 (Q8BLF2); Rps6kc1 (Q8BLK9); Vrk2 (Q8BN21; physiological direction left-to-right; by similarity); Map4k5 (Q8BPM2; by similarity); Prkaa2 (Q8BRK8; experimental; PMID:34077757); Rps6kb1 (Q8BSK8; experimental; PMID:11500364); Csnk1g1 (Q8BTH8); Pik3cb (Q8BTI9; physiological direction left-to-right; by similarity); Pak4 (Q8BTW9); Csnk1g2 (Q8BVP5); Camk1d (Q8BW96); Cdk19 (Q8BWD8; by similarity); Dclk3 (Q8BWQ5); Pkn2 (Q8BWW9; physiological direction left-to-right; experimental; PMID:17403031); Taok3 (Q8BYC6); Lats1 (Q8BYR2; by similarity); Prkd2 (Q8BZ03; experimental; PMID:20819079); Ankk1 (Q8BZ25); Nuak2 (Q8BZN4; by similarity); Pak5 (Q8C015); Rps6ka5 (Q8C050; experimental; PMID:12628924); Camkk2 (Q8C078); Gm4922 (Q8C0N0); Mastl (Q8C0P0; by similarity); Nek11 (Q8C0Q4; by similarity); Tlk1 (Q8C0V0; by similarity); Stk-ps2 (Q8C0V7); (Q8C0X8); Tssk5 (Q8C1R0; by similarity); Csnk1g3 (Q8C4X2); Mknk2 (Q8CDB0; experimental; PMID:9155017); Map2k7 (Q8CE90; experimental; PMID:9535930, PMID:9891090); Pask (Q8CEE6); Cdkl1 (Q8CEQ0); Sik2 (Q8CFH6; experimental; PMID:12624099, PMID:29211348); Pak2 (Q8CIN4; physiological direction left-to-right; experimental; PMID:11278362); Mark4 (Q8CIP4; by similarity); Trpm6 (Q8CIR4; by similarity); Pkn3 (Q8K045); Cdk17 (Q8K0D0); Nek9 (Q8K1R7; physiological direction left-to-right; by similarity); Prkd3 (Q8K1Y2); Vrk3 (Q8K3G5; by similarity); Myo3a (Q8K3H5); Pdik1l (Q8QZR7; by similarity); Stk32c (Q8QZV4; by similarity); Sbk1 (Q8QZX0); Rps6kl1 (Q8R2S1); Cdk8 (Q8R3L8; experimental; PMID:23352233); Irak4 (Q8R4K2); Camkk1 (Q8VBY2); Tesk2 (Q8VCT9); Pik3r4 (Q8VD65); Dapk2 (Q8VDF3; by similarity); Map3k21 (Q8VDG6; by similarity); Snrk (Q8VDU5; by similarity); Mark1 (Q8VHJ5; by similarity); Camk1g (Q91VB2; experimental; PMID:12637513); Stk38 (Q91VJ4; by similarity); Mapk8 (Q91Y86; experimental; PMID:11562351, PMID:11602244, PMID:16166642, PMID:16618812, PMID:19966288, PMID:21297631, PMID:22441692, PMID:28943315, PMID:29153991, PMID:9096336, PMID:9207092, PMID:9393873); Pskh1 (Q91YA2; physiological direction left-to-right; by similarity); Camk1 (Q91YS8); Bmp2k (Q91Z96; experimental; PMID:11500515); Alpk2 (Q91ZB0; by similarity); Nek8 (Q91ZR4); Riok1 (Q922Q2; by similarity); Prkx (Q922R0); Dyrk3 (Q922Y0; experimental; PMID:12356771, PMID:20167603); Trpm7 (Q923J1; experimental; PMID:24855944, PMID:29203869, PMID:11161216); Camk2g (Q923T9; experimental; PMID:30184290); Alpk3 (Q924C5; by similarity); Stk33 (Q924X7; physiological direction left-to-right; experimental; PMID:37146716, PMID:38781365); Tssk6 (Q925K9; experimental; PMID:15870294, PMID:23599433); Cdk9 (Q99J95; physiological direction left-to-right; by similarity); Map4k3 (Q99JP0; by similarity); Stk26 (Q99JT2; by similarity); Stk24 (Q99KH8); Gak (Q99KY4; by similarity); Pink1 (Q99MQ3; experimental; PMID:24652937, PMID:25474007, PMID:32484300); Stk31 (Q99MW1); Raf1 (Q99N57; physiological direction left-to-right; by similarity); Tp53rkb (Q99PW4; by similarity); Riok2 (Q9CQS5; by similarity); Alpk1 (Q9CXB8; by similarity); Tssk3 (Q9D2E1; physiological direction left-to-right; experimental; PMID:16336268); Tssk4 (Q9D411; experimental; PMID:17927909, PMID:23054012, PMID:23599433, PMID:25361759, PMID:26940607); Riok3 (Q9DBU3; physiological direction left-to-right; by similarity); Csnk1d (Q9DC28; physiological direction left-to-right; experimental; PMID:10848614, PMID:17101137, PMID:19414593, PMID:20192920); Ern1 (Q9EQY0; experimental; PMID:25164867); Sgk3 (Q9ERE3); Hipk3 (Q9ERH7); Ripk4 (Q9ERK0; experimental; PMID:28507225); Nek6 (Q9ES70; experimental; PMID:20595392); Nek7 (Q9ES74; physiological direction left-to-right; by similarity); Pkmyt1 (Q9ESG9; by similarity); Map3k20 (Q9ESL4; physiological direction left-to-right; experimental; PMID:11042189); Pik3cg (Q9JHG7; physiological direction left-to-right; by similarity); Cdk20 (Q9JHU3); Stk3 (Q9JI10; physiological direction left-to-right; by similarity); Stk4 (Q9JI11; physiological direction left-to-right; by similarity); Fastk (Q9JIX9; by similarity); Pbk (Q9JJ78); Stk32b (Q9JJX8; by similarity); Atr (Q9JKK8; physiological direction left-to-right; by similarity); Cilk1 (Q9JKV2; experimental; PMID:15988018, PMID:24797473); Dclk1 (Q9JLM8); Mtor (Q9JLN9; experimental; PMID:11792863, PMID:18566587, PMID:21321111, PMID:27913603, PMID:31548312); Mink1 (Q9JM52; experimental; PMID:10708748); Csnk1e (Q9JMK2; physiological direction left-to-right; experimental; PMID:19414593); Cdkl2 (Q9QUK0); Nme7 (Q9QXL8; physiological direction left-to-right; by similarity); Ulk2 (Q9QY01); Pnck (Q9QYK9); Smok2b (Q9QYZ3; experimental; PMID:10647005); Smok1 (Q9QYZ4); Smok2a (Q9QYZ6); Eif2ak4 (Q9QZ05; experimental; PMID:10504407, PMID:10655230, PMID:16601681); Ripk3 (Q9QZL0; experimental; PMID:10490590, PMID:24059293, PMID:24095729, PMID:32200799, PMID:32296175); Hipk2 (Q9QZR5; experimental; PMID:11780126); Sgk2 (Q9QZS5); Nek3 (Q9R0A5); Nrk (Q9R0G8); Ikbke (Q9R0T8; by similarity); Mast1 (Q9R1L5; by similarity); Stk11 (Q9WTK7; by similarity); Map3k6 (Q9WTR2; experimental; PMID:17210579); Mapk9 (Q9WTU6; experimental; PMID:11562351, PMID:16973441, PMID:22441692, PMID:29153991, PMID:9806643); Akt3 (Q9WUA6); Mapk11 (Q9WUI1); Map3k14 (Q9WUL6); Tbk1 (Q9WUN2; experimental; PMID:34245780); Rps6ka2 (Q9WUT3); Gsk3b (Q9WV60; experimental; PMID:16611981, PMID:22539723, PMID:24742671, PMID:39719712); Sgk1 (Q9WVC6); Mok (Q9WVS4; experimental; PMID:10421840); Map2k5 (Q9WVS7); Mapk7 (Q9WVS8); Srpk3 (Q9Z0G2); Cdc7 (Q9Z0H0; physiological direction left-to-right; by similarity); Haspin (Q9Z0R0; by similarity); Dyrk1b (Q9Z188; experimental; PMID:12633499); Mapk13 (Q9Z1B7; physiological direction left-to-right; experimental; PMID:19135240); Nek4 (Q9Z1J2; experimental; PMID:10529384); Rps6kb2 (Q9Z1M4); Bub1b (Q9Z1S0; physiological direction left-to-right; by similarity); Pikfyve (Q9Z1T6; physiological direction left-to-right; experimental; PMID:11123925); Stk39 (Q9Z1W9; experimental; PMID:16382158); Chek2 (Q9Z265; by similarity); Pdpk1 (Q9Z2A0; experimental; PMID:10075713, PMID:19047061); Eif2ak3 (Q9Z2B5; physiological direction left-to-right; experimental; PMID:21954288, PMID:9930704); Rps6ka4 (Q9Z2B9; by similarity); Ern2 (Q9Z2E3; by similarity); Eif2ak1 (Q9Z2R9; physiological direction left-to-right; experimental; PMID:12767237, PMID:11726526, PMID:9822714); Stk25 (Q9Z2W1; by similarity)
- Mycobacterium tuberculosis (strain ATCC 25177 / H37Ra): pknB (A5TY84; curator inference; PMID:24816602); pknA (A5TY85; experimental; PMID:11856348, PMID:17068335, PMID:18557704); pknE (A5U3A3; physiological direction left-to-right; experimental; PMID:24816602); pknF (A5U3A6; curator inference; PMID:24816602)
- Mycobacterium tuberculosis (strain ATCC 25618 / H37Rv): pknL (P9WI63; experimental; PMID:18175374, PMID:18276158, PMID:19457863); pknK (P9WI65; experimental; PMID:19251699); pknJ (P9WI67; experimental; PMID:20185505, PMID:20520732); pknI (P9WI69; experimental; PMID:15177288, PMID:16256441); pknH (P9WI71; experimental; PMID:14690440, PMID:15043876, PMID:16585755, PMID:17286964, PMID:20630871); pknG (P9WI73; experimental; PMID:11496007, PMID:15186418, PMID:19019160, PMID:19638631); pknF (P9WI75; experimental; PMID:11496007, PMID:15135525, PMID:19201798, PMID:21622570); pknE (P9WI77; experimental; PMID:12927792); pknD (P9WI79; experimental; PMID:17242402, PMID:17411339, PMID:30642988); pknB (P9WI81; experimental; PMID:10531215, PMID:12548283, PMID:12950916, PMID:15978616, PMID:15985609, PMID:15987910, PMID:19826007); pknA (P9WI83; experimental; PMID:15985609); Rv1364c (P9WLZ7; experimental; PMID:19700407, PMID:30642988)
- Mycobacterium tuberculosis (strain CDC 1551 / Oshkosh): pknL (P9WI62); pknK (P9WI64); pknJ (P9WI66; experimental; PMID:20185505); pknI (P9WI68; by similarity); pknH (P9WI70); pknG (P9WI72); pknF (P9WI74); pknE (P9WI76); pknD (P9WI78; by similarity); pknB (P9WI80); pknA (P9WI82); MT1410 (P9WLZ6; by similarity)
- Mycolicibacterium smegmatis (strain ATCC 700084 / mc(2)155) (Mycobacterium smegmatis): pknB (A0QNG1); pknG (A0QQK3; experimental; PMID:19210624)
- Oryctolagus cuniculus (Rabbit): CDK14 (B6A7Q3); PRKCZ (O19111; by similarity); PRKG1 (O77676); CAMK2D (O77708; physiological direction left-to-right; by similarity); ROCK1 (O77819; physiological direction left-to-right; by similarity); PHKG1 (P00518); PRKCB (P05772; by similarity); PRKCA (P10102; by similarity); PRKCG (P10829; by similarity); PRKCE (P10830; by similarity); MAP2K1 (P29678); EIF2AK1 (P33279; physiological direction left-to-right; experimental; PMID:3745199); CSNK2A1 (P33674; physiological direction left-to-right; by similarity); MAPKAPK2 (P49139; by similarity); CSNK1A1 (P67828); RPS6KB1 (P67998; by similarity); CSNK1D (P81123; physiological direction left-to-right; by similarity); DYRK1A (P85051; experimental; PMID:11311120); PAK2 (Q29502; physiological direction left-to-right; by similarity); STK17A (Q9GM70); CDKL2 (Q9TTK0); SGK1 (Q9XT18)

Enzyme classification: EC 2.7.11.1, non-specific serine/threonine protein kinase; EC 2.7.11.11, cAMP-dependent protein kinase; EC 2.7.11.12, cGMP-dependent protein kinase; EC 2.7.11.13, protein kinase C; EC 2.7.11.17, calcium/calmodulin-dependent protein kinase; EC 2.7.11.21, polo kinase; EC 2.7.11.22, cyclin-dependent kinase; EC 2.7.11.24, mitogen-activated protein kinase; EC 2.7.11.25, mitogen-activated protein kinase kinase kinase; EC 2.7.11.34, NEK6-subfamily protein kinase; EC 2.7.11.35, CRIK-subfamily protein kinase; EC 2.7.11.36, MASTL-subfamily protein kinase; EC 2.7.11.37, MAST-subfamily kinase; EC 2.7.11.38, NEK9 subfamily protein kinase; EC 2.7.11.39, ROCK-subfamily protein kinase; EC 2.7.12.1, dual-specificity kinase; EC 2.7.12.2, mitogen-activated protein kinase kinase
Gene Ontology function: GO:0106310 protein serine kinase activity
Cross-references: EcoCyc PROTEIN-KINASE-RXN; MetaCyc PROTEIN-KINASE-RXN; KEGG R00162
Rhea entry RHEA:17989. (part 2 of 4)
